Bile acid profiles reflect metabolic adaptability to rapid weight loss in boxers
Bile acid profiles reflect metabolic adaptability to rapid weight loss in boxers. Kun Shi, et al. BMC Sports Sci Med Rehabil. 2026;18(NA). PMC13085301, F6

KEGG pathway enrichment of differential bile acids
